4-Hydroxyaminoquinoline N-oxide (cpd02505) in ModelSEED biochemistry

formula C9H8N2O2, charge 0, mass 176.0; SMILES [O-][n+]1ccc(NO)c2ccccc21; InChIKey XGXCMUKDRZHNCO-UHFFFAOYSA-N

Synonyms: 4-(hydroxyamino)quinoline 1-oxide; 4-(hydroxyamino)quinoline N-oxide; 4-hydroxyaminoquinoline-N-oxide

KEGG C04050; MetaCyc 4-HYDROXYAMINOQUINOLINE-N-OXIDE; ChEBI 28469

Formed in:
- 2 NADH + 2 H+ + 4-Nitroquinoline 1-oxide => H2O + 2 NAD + 4-Hydroxyaminoquinoline N-oxide (rxn02951, EC 1.7.1.9)
- 2 NADPH + 2 H+ + 4-Nitroquinoline 1-oxide => H2O + 2 NADP + 4-Hydroxyaminoquinoline N-oxide (rxn02952, EC 1.7.1.9)
Consumed in:
- H2O + 4-Hydroxyaminoquinoline N-oxide + 2 NAD-P-OR-NOP <=> 2 H+ + 4-Nitroquinoline 1-oxide + 2 NADH-P-OR-NOP (rxn17262, EC 1.7.1.9)